Prognostic Value of the Developmental Gene FZD6 in Young Saudi Breast Cancer Patients: A Biomarkers Discovery and Cancer Inducers OncoScreen Approach
The Prognostic Value of the Developmental Gene FZD6 in Young Saudi Breast Cancer Patients: A Biomarkers Discovery and Cancer Inducers OncoScreen Approach. Mourad Assidi, et al. Front Mol Biosci. 2022;9:783735. PMC8883113, F6

WNT signalling interactions in breast cancer. Wnt ligands signal to their frizzled receptors to activate the downstream cascade of the pathway to initiate the transcription. Validated WNT ligands and frizzled receptors are in red text, and the putative members are in white text. Potential microRNAs to silence the frizzleds’ function are listed in . Created by BioRender.

Text mining of the figure suggests these Homo sapiens genes: LRP6, LRP5, CTNNB1, APC, CCND1
Text mining of the figure suggests these Mus musculus genes: Lrp6, Lrp5, Ctnnb1, Apc, Myc, Ccnd1, Fzd3, Fzd1, Fzd4, Fzd2, gs, Gs
